Organism: Candida albicans (strain SC5314 / ATCC MYA-2876) (Yeast)

Sub-pathway: L-homoserine from L-aspartate
Step 1 of 3: Aspartokinase, gene HOM3 (CAALFM_C405540WA), UniProt A0A1D8PMB8, EC 2.7.2.4
  L-aspartate + ATP => 4-phospho-L-aspartate + ADP [RHEA:23776]
  Evidence for the pathway: by similarity
Step 2 of 3: Aspartate-semialdehyde dehydrogenase, gene HOM2 (CAALFM_C202370CA), UniProt Q5ALM0, EC 1.2.1.11
  4-phospho-L-aspartate + NADPH + H(+) => L-aspartate 4-semialdehyde + phosphate + NADP(+) [RHEA:24284] PMID:20124701, PMID:29608391, PMID:32383780, PMID:34469014
  Regulation: Inhibited by the non-competitive inhibitors phthalaldehyde and naphthalene, the competitive inhibitor 1,4-benzoquinone and derivates such as 2-chloro-3-methoxy-1,4-naphthoquinone, 2,3-dichloro-1,4-naphthoquinone, 2-chloro-1,4-naphthoquinone, 2-bromo-1,4-naphthoquinone and 2,3-dichloro-5,8-dihydroxy-1,4-naphthoquinone, and 5-aminoisoquinoline (PubMed:29608391, PubMed:32383780, PubMed:34469014). Inhibited by vinyl sulfones (PubMed:34469014).
  Location: Cytoplasm, cytosol. Nucleus
  Evidence for the pathway: experimental (PMID:20124701)

Sub-pathway: L-methionine from L-homocysteine (MetE route)
Step 1 of 1: 5-methyltetrahydropteroyltriglutamate--homocysteine methyltransferase, gene MET6 (CAALFM_CR01620CA), UniProt P82610, EC 2.1.1.14
  5-methyltetrahydropteroyltri-L-glutamate + L-homocysteine = tetrahydropteroyltri-L-glutamate + L-methionine [RHEA:21196] PMID:21689631, PMID:24524835, PMID:25545590
  Cofactors: Zn(2+)
  Regulation: Inhibited weakly by methotrexate.
  Function: Catalyzes the transfer of a methyl group from 5-methyltetrahydrofolate to homocysteine resulting in methionine formation.
  Evidence for the pathway: experimental (PMID:21689631, PMID:24524835, PMID:25545590)

Pathway: L-methionine biosynthesis via de novo pathway (amino-acid biosynthesis) in Candida albicans (strain SC5314 / ATCC MYA-2876) (Yeast).
